Betaine biosynthesis via choline pathway in Escherichia coli O6:K15:H31 (strain 536 / UPEC)

Class: Amine and polyamine biosynthesis

Regulator: HTH-type transcriptional regulator BetI, gene betI (ECP_0388), UniProt Q0TKV9
  Function: Repressor involved in the biosynthesis of the osmoprotectant glycine betaine. It represses transcription of the choline transporter BetT and the genes of BetAB involved in the synthesis of glycine betaine (By similarity).

Sub-pathway: betaine aldehyde from choline (cytochrome c reductase route)
Step 1 of 1: Oxygen-dependent choline dehydrogenase, gene betA (ECP_0386), UniProt Q0TKW1, EC 1.1.99.1, 1.2.1.8
  choline + A = betaine aldehyde + AH2 [RHEA:17433]
  betaine aldehyde + NAD(+) + H2O = glycine betaine + NADH + 2 H(+) [RHEA:15305]
  Cofactors: FAD
  Function: Involved in the biosynthesis of the osmoprotectant glycine betaine. Catalyzes the oxidation of choline to betaine aldehyde and betaine aldehyde to glycine betaine at the same rate.
  Evidence for the pathway: by sequence model

Sub-pathway: betaine from betaine aldehyde
Step 1 of 1: Betaine aldehyde dehydrogenase, gene betB (ECP_0387), UniProt Q0TKW0, EC 1.2.1.8
  betaine aldehyde + NAD(+) + H2O => glycine betaine + NADH + 2 H(+) [RHEA:15305]
  Cofactors: K(+)
  Evidence for the pathway: by sequence model
